BTRC (Homo sapiens): relations recorded in NCI Pathway Interaction Database
These relations were computed from reaction records, so a cited paper may support only one of the underlying steps.

BTRC controls phosphorylation of RELA [PMID 16691505, 16888388].